Organism: Homo sapiens
Source: Ramilowski location, location

Members (7):
DCT, DTNBP1, GPR143, OCA2, SLC45A2, TYR, TYRP1

Category: melanosome membrane